Organism: Homo sapiens
Location: Membrane; Single-pass type I membrane protein
General function: Replication, recombination and repair
Specific function: A SLe(x)-type glycan, which through high affinity, calcium-dependent interactions with E-, P- and L-selectins, mediates rapid rolling of leukocytes over vascular surfaces during the initial steps in inflammation. PSGL1 is critical for the initial leukocyte capture

Associated metabolites:
Calcium

References:
PMID 14702039, PMID 15489334, PMID 18669648, PMID 19690332, PMID 16541075, PMID 7541799, PMID 7505206, PMID 7521878, PMID 7585949, PMID 7585950, PMID 7559387, PMID 8702529, PMID 10713099, PMID 11566773, PMID 12403782, PMID 12736247, PMID 18196517, PMID 11081633

Protein: P-selectin glycoprotein ligand 1 (gene SELPLG, UniProt Q14242, HMDBP01973, locus 12q24); also called CD162 antigen, PSGL-1, Selectin P ligand